Metabolism of a Representative Oxygenated Polycyclic Aromatic Hydrocarbon (PAH) Phenanthrene-9,10-quinone in Human Hepatoma (HepG2) Cells
PMC4028327
